Ortholog: Ras-related protein Rab-7L1
KEGG ortholog K07916
Symbol: RAB7L1, RAB7L

## Functional classification
KEGG Orthology (KO) > Brite Hierarchies > Protein families: signaling and cellular processes > GTP-binding proteins
GTP-binding proteins > Small (monomeric) G-proteins > Rab Family > Rab29/32/38 [OT]

## Genes in model organisms
Homo sapiens (human): RAB29
Mus musculus (house mouse): Rab29
Rattus norvegicus (rat): Rab29

## References
MacLeod DA et al. RAB7L1 interacts with LRRK2 to modify intraneuronal protein sorting and Parkinson's disease risk. Neuron 77:425-39 (2013) doi:10.1016/j.neuron.2012.11.033
